lysophospholipase D
KEGG ortholog K22387
Symbol: GDPD1_3, GDE4_7
EC: 3.1.4.39

## Reactions catalysed
1-(1-Alkenyl)-sn-glycero-3-phosphoethanolamine + H2O <=> 1-(1-Alkenyl)-sn-glycero-3-phosphate + Ethanolamine (R07388)

## Pathways
Ether lipid metabolism (map00565)
Metabolic pathways (map01100)

## Functional classification
Enzymes > 3. Hydrolases > 3.1  Acting on ester bonds > 3.1.4  Phosphoric-diester hydrolases > 3.1.4.39  alkylglycerophosphoethanolamine phosphodiesterase

## Genes in model organisms
Homo sapiens (human): GDPD1, GDPD3
Mus musculus (house mouse): Gdpd1, Gdpd3
Rattus norvegicus (rat): Gdpd3, Gdpd1
Danio rerio (zebrafish): gdpd3a, gdpd1, gdpd3b

## Cross-references
GO: 0047391

## References
Ohshima N et al. New members of the mammalian glycerophosphodiester phosphodiesterase family: GDE4 and GDE7 produce lysophosphatidic acid by lysophospholipase D activity. J Biol Chem 290:4260-71 (2015) doi:10.1074/jbc.M114.614537
